Target: ASH2L+DPY30+KMT2D+RBBP5+SETD1A+SETD1B+WDR5
Organism: Homo sapiens
Identifier: complex of O14686_O15047_P61964_Q15291_Q9C005_Q9UBL3_Q9UPS6

Regulation collected from pathway and interaction resources:
1. PAX7 (Paired box protein Pax-7) activates ASH2L+DPY30+KMT2D+RBBP5+SETD1A+SETD1B+WDR5 [SIGNOR; PMID 22863532]

Intercellular roles and location: intracellular